Regulator: GSC2 (goosecoid homeobox 2)
Species: Homo sapiens
Database: CollecTRI2
Regulator class: DNA-binding transcription factor
Content: signed links from curated resources and from text mining of abstracts (ExTRI2); counts in brackets are statements of an increase or a decrease

Targets with no sign in the literature, given a positive sign by the database's default rules (1):
- TH (tyrosine hydroxylase): TFactS; PMID 20100814
